Organism: Homo sapiens
Source: CORUM
Cell line: HeLa cells
Purification: affinity chromatography technology; anti bait coimmunoprecipitation
Reference: PMID 12665594

Subunits (3):
- ACIN1 (apoptotic chromatin condensation inducer 1): Apoptotic chromatin condensation inducer in the nucleus
- RNPS1 (RNA binding protein with serine rich domain 1): RNA-binding protein with serine-rich domain 1
- SAP18 (Sin3A associated protein 18): Histone deacetylase complex subunit SAP18

Complex: Apoptosis- and splicing-associated protein complex (SAP18, RNPS1, Acinus-S)
In vitro splicing assays suggest that the ASAP complexes function to repress splicing in vitro and that the ability of RNPS1 (and possibly Acinus-L) to activate splicing is overcome both when it is a component of ASAP and in the presence of the intact complex. In vitro assays using an apoptotic extract strongly indicate that ASAP complexes disassemble during apoptosis. The ASAP complexes exist in at least two isoforms, termed ASAP-L and ASAP-S, which are characterized by the presence of different splice variants of Acinus ACIN1, ACIN1-L and ACIN1-S, respectively.
Synonyms: ASAP-S complex
Functions: mRNA splicing, via spliceosome; nucleus; mRNA processing; apoptotic process
